SynGO synapse annotation of Gabrd
GO-CAM causal activity model. Organism: Mus musculus.
Rationale: Background: as far as I could find the GABRD is part of GABARs that are located at extra synaptic sites. This paper is an example of the functional role of delta subunit containing GABARs for synaptic transmission via activation via GABA that spills over after excessive presynaptic stimulation. One of the characteristics of the delta subunit is Zn2+ sensitivity. The temperature is used as an experimental variable since at low temp the re-uptake of GABA is perturbed, whereas at higher temp the uptake is ok. Fig.3: "sIPSC conductance and voltage dependence of τw in wt and δ-/- granule cells" - Literal: " This shows that transmembrane voltage does not change the characteristics of GABAA receptor-mediated sIPSC amplitude and decay shaping." Shows that KO of GABRD does not affect the properties of sIPSC Fig.5: "The effect of Zn2+ on sIPSC kinetics in wt and δ-/-. A, At 34°C, ZnCl2 (10 μm) had no significant effect on the decay time constants of sIPSCs recorded in either wt (n = 5) or δ-/- (n = 6) granule cells." When GABA uptake is ok, then there is no effect of Zn2+ since the GABRD receptors do not get activated via spillover. Fig.6: "The effect of Zn2+ on eIPSCs elicited from somatic and dendritic stimulation sites in wt and δ-/- granule cells" Fig.7: "Effect of the GAT-1 GABA transporter inhibitor NO711 (10 μm) on somatically and dendritically elicited eIPSCs in wt and δ-/- granule cells" The pharmacological block of GABA import has an effect on IPSCs in the wt but not in the δ-/- cells. Summary by the authors: "The main findings of our study are as follows: (1) in granule cells of the mouse dentate gyrus, δ subunit-containing GABAA receptors are localized predominantly at the edge of symmetric synapses on dendrites in the molecular layer, and (2) at near-physiological temperature, these receptors do not participate in shaping sIPSCs unless GABA overspill occurs when the GAT-1-dependent GABA uptake system is impaired or when large amounts of GABA are released from inhibitory terminals. This very specific localization together with a high Zn2+ sensitivity endows these receptors with a special role in regulating the excitability of granule cells.". Experimental description: - "Targeted disruption of the δ subunit gene of the GABAA receptor in mouse embryonic stem cells and production of homozygous null (δ-/-) "
Gene products: Gabrd

Annotated activities:
1. transmitter-gated monoatomic ion channel activity involved in regulation of postsynaptic membrane potential, enabled by Gabrd [knockout, patch-clamp recording: PMID 14627650]
   occurs in: GABA-ergic synapse (part of hippocampal formation) [PMID 14627650]